Epigallocatechin 3-gallate (cpd06623) in ModelSEED biochemistry

formula C22H18O11, charge 0, mass 458.0; SMILES O=C(O[C@@H]1Cc2c(O)cc(O)cc2O[C@@H]1c1cc(O)c(O)c(O)c1)c1cc(O)c(O)c(O)c1; InChIKey WMBWREPUVVBILR-WIYYLYMNSA-N

Synonyms: (-)-epigallocatechin 3-gallate; (-)-epigallocatechin gallate; (-)-epigallocatechin-3-O-gallate; [(2R,3R)-5,7-dihydroxy-2-(3,4,5-trihydroxyphenyl)-3,4-dihydro-2H-chromen-3-yl] 3,4,5-trihydroxybenzoate; epigallocatechin3gallate

KEGG C09731; MetaCyc CPD-15291

Formed in:
- Epigallocatechin 3-gallate [inside] <=> Epigallocatechin 3-gallate [outside] (rxn39172)
- beta-Glucogallin + (-)-Epigallocatechin <=> D-Glucose + Epigallocatechin 3-gallate (rxn46232)
Consumed in:
- Epigallocatechin 3-gallate <=> (-)-gallocatechin gallate (rxn47341)